A biochemical reaction

Equation
dTDP-3-amino-3,6-dideoxy-alpha-D-galactopyranose + 2-Oxoglutarate <=> dTDP-3-dehydro-6-deoxy-alpha-D-galactopyranose + L-Glutamate

Compounds
L-Glutamate (C00025, C5H9NO4)
2-Oxoglutarate (C00026, C5H6O5)
dTDP-3-amino-3,6-dideoxy-alpha-D-galactopyranose (C19947, C16H27N3O14P2)
dTDP-3-dehydro-6-deoxy-alpha-D-galactopyranose (C19960, C16H24N2O15P2)

Substrate-product pairs
L-Glutamate / 2-Oxoglutarate (RC00006)
dTDP-3-amino-3,6-dideoxy-alpha-D-galactopyranose / dTDP-3-dehydro-6-deoxy-alpha-D-galactopyranose (RC00781)

Pathways
Polyketide sugar unit biosynthesis (map00523)
Biosynthesis of various nucleotide sugars (map00541)
Metabolic pathways (map01100)
Biosynthesis of secondary metabolites (map01110)
Biosynthesis of nucleotide sugars (map01250)

Modules
dTDP-D-Fuc3NAc biosynthesis, Glc-1P => dTDP-D-Fuc3NAc (M01023)

The reaction described above: dTDP-3-amino-3,6-dideoxy-alpha-D-galactopyranose:2-oxoglutarate aminotransferase
KEGG reaction R09824

Enzymes
dTDP-3-amino-3,6-dideoxy-alpha-D-galactopyranose transaminase (EC 2.6.1.90)

Orthologs
dTDP-3-amino-3,6-dideoxy-alpha-D-galactopyranose transaminase (fdtB, K20680)

Cross-references
RHEA: 31622
